Phospholipid metabolism in Thermotoga petrophila (strain ATCC BAA-488 / DSM 13995 / JCM 10881 / RKU-1)

Class: Lipid metabolism

Member: Phosphate acyltransferase, gene plsX (Tpet_0776), UniProt A5IKS2, EC 2.3.1.274
  a fatty acyl-[ACP] + phosphate = an acyl phosphate + holo-[ACP] [RHEA:42292]
  Location: Cytoplasm
  Evidence for the pathway: by sequence model
Member: Glycerol-3-phosphate acyltransferase, gene plsY (Tpet_1347), UniProt A5IMD8, EC 2.3.1.275
  an acyl phosphate + sn-glycerol 3-phosphate = a 1-acyl-sn-glycero-3-phosphate + phosphate [RHEA:34075]
  Location: Cell inner membrane; Multi-pass membrane protein
  Evidence for the pathway: by sequence model
